Pathway: tetrahydrofolate biosynthesis
Organism: Schistosoma mansoni (Blood fluke)

Class: Cofactor biosynthesis

Sub-pathway: 5,6,7,8-tetrahydrofolate from 7,8-dihydrofolate
Step 1 of 1: Dihydrofolate reductase, gene DHFR, UniProt G4VJD6, EC 1.5.1.3
  (6S)-5,6,7,8-tetrahydrofolate + NADP(+) = 7,8-dihydrofolate + NADPH + H(+) [RHEA:15009] PMID:28288799
  Evidence for the pathway: experimental (PMID:28288799)
